Ligand: Fgf14
Organism: Mus musculus
Protein name: Fibroblast growth factor 14

Receptors in cell-cell communication lists:
1. Fgfr1 (Fibroblast growth factor receptor 1): listed by Cain 2020, CellTalkDB, Ding 2016, LIANA mouse consensus, NicheNet v1, Skelly 2018; PMID 23403721, 16597617
2. Fgfr2 (Fibroblast growth factor receptor 2): listed by Cain 2020, CellTalkDB, Ding 2016, LIANA mouse consensus, NicheNet v1, Skelly 2018; PMID 16597617
3. Fgfr3 (Fibroblast growth factor receptor 3): listed by Cain 2020, CellTalkDB, Ding 2016, NicheNet v1, Skelly 2018; PMID 16597617
4. Fgfr4 (Fibroblast growth factor receptor 4): listed by Cain 2020, CellTalkDB, NicheNet v1, Skelly 2018; PMID 16597617